Pathway figure: Effects of medium induction on the cytokinin synthesis pathway and the brassinolide synthesis and transduction pathways
Paper: Metabolomic and Proteomic Analysis of Maize Embryonic Callus induced from immature embryo. Fei Ge, et al. Sci Rep. 2017;7:1004. PMC5430770, F7
Automatic matches of the figure's words to Homo sapiens gene names (unchecked): NISCH, BAK1

Caption: Effects of medium induction on the cytokinin synthesis pathway and the brassinolide synthesis and transduction pathways. The heatmap represents the metabolite and DEP abundance at different stages of 18R and B73. The gray metabolite was not detected or did not significantly change.
